Caption: 12α-OH BAs mediate pathological effects through receptor signaling in target cells. The major 12α-OH BAs include CA, T/GCA, and DCA. These BAs function as endogenous agonists for TGR5 and modulate pathological processes in target cells. Key cellular targets and pathological effects: [1] Metabolic regulation: TCA/DCA modulate lipid and glucose metabolism in hepatocytes, brown/white adipocytes, and intestinal L-cells; [2] Immune modulation: 12α-OH BAs influence inflammatory responses through immune cells (macrophages, dendritic cells, neutrophils) in inflammation-related diseases; [3] Cardiovascular effects: 12α-OH BAs regulate cardiac and vascular function via cardiomyocytes and platelet TGR5 signaling pathways; [4] Neurological and epithelial effects: DCA participates in neurodegenerative diseases and maintains intestinal stem cells through Paneth cell regulation. Abbreviations:12α-OH BAs, 12α-hydroxylated bile acids; CA, cholic acid; T/GCA, taurocholic acid/glycocholic acid; DCA, deoxycholic acid; TCA, taurocholic acid; TGR5, Takeda G protein-coupled receptor 5; FXR, farnesoid X receptor
Paper: Differential roles of individual bile acid in physiology and disease. Mingjie Fan, et al. Pharmacol Res. 2025 Aug;218(NA). PMC13135775, F5
Pathway figure: 12Alpha-OH BAs mediate pathological effects through receptor signaling in target cells
